# Beta-galactoside alpha-2,6-sialyltransferase 1 (gene ST6GAL1, UniProt P15907, HMDBP11956, locus 3q27-q28); also called Alpha 2,6-ST 1, B-cell antigen CD75, CMP-N-acetylneuraminate-beta-galactosamide-alpha-2,6-sialyltransferase 1, ST6Gal I, Sialyltransferase 1, ST6GalI

Organism: Homo sapiens
EC: 2.4.3.1
Specific function: Transfers sialic acid from the donor of substrate CMP-sialic acid to galactose containing acceptor substrates.

## Reactions
Cytidine 5'-monophosphate-N-acetylneuraminic acid + beta-D-galactosyl-1,4-N-acetyl-beta-D-glucosamine = Cytidine monophosphate + (N-acetylneuraminosyl(a2-6)lactosamine) (experimental data)
CMP-N-acetylneuraminate+ = CMP+DS 3 (experimental data; R05990)
CMP-N-acetylneuraminate+ = CMP+ (experimental data; R09298)

## Pathways
N-Glycan biosynthesis (map00510); Other types of O-glycan biosynthesis (map00514); protein glycosylation

## Associated metabolites
Cytidine 5'-monophosphate-N-acetylneuraminic acid; Cytidine monophosphate; (N-acetylneuraminosyl(a2-6)lactosamine)

## Gene Ontology
Biological process: humoral immune response; post-translational protein modification; protein N-linked glycosylation via asparagine; O-glycan processing
Cellular component: integral to Golgi membrane; extracellular region; Golgi membrane; Golgi cisterna membrane
Molecular function: sialyltransferase activity; beta-galactoside alpha-2,6-sialyltransferase activity